IRAK2: innate immunity interactions
Curated in InnateDB. Organism: Homo sapiens.

- Complex of 11 interactors (physical association). anti tag coimmunoprecipitation, epithelial cell, embryonic kidney cell line, PMID 21903422
- Complex of 15 interactors (physical association). anti tag coimmunoprecipitation, epithelial cell, embryonic kidney cell line, PMID 21903422
- Complex of 17 interactors (physical association). anti tag coimmunoprecipitation, epithelial cell, embryonic kidney cell line, PMID 21903422
- Complex of 18 interactors (physical association). anti tag coimmunoprecipitation, epithelial cell, embryonic kidney cell line, PMID 21903422
- Complex of 19 interactors (physical association). anti tag coimmunoprecipitation, epithelial cell, embryonic kidney cell line, PMID 21903422
- Complex of 3 interactors (physical association). anti tag coimmunoprecipitation, epithelial cell, embryonic kidney cell line, PMID 21903422
- Complex of 3 interactors (physical association). x-ray crystallography, PMID 20485341; pull down, PMID 20485341
- HRAS physically interacts with IRAK2 (physical interaction). coimmunoprecipitation, epithelial cell, cervical cancer cell line, PMID 11744690; anti tag coimmunoprecipitation, epithelial cell, cervical cancer cell line, PMID 11744690
- IRAK1 physically interacts with IRAK2 (physical interaction). anti tag coimmunoprecipitation, kidney cell line, PMID 16024789; fluorescent resonance energy transfer, PMID 12138165; coimmunoprecipitation, PMID 10383454
- IRAK2 interacts with CTCF (transcriptional regulation). chromatin immunoprecipitation assays, renal cell carcinoma cell, PMID 15670593
- IRAK2 interacts with IRAK1 (physical association). affinity chromatography technology, PMID 21903422; Split renilla luciferase complementation, epithelial cell, embryonic kidney cell line, PMID 24973222
- IRAK2 interacts with IRAK4 (physical association). affinity chromatography technology, PMID 21903422; pull down, PMID 20485341; Split renilla luciferase complementation, epithelial cell, embryonic kidney cell line, PMID 24973222
- IRAK2 interacts with MYD88 (physical association). anti tag coimmunoprecipitation, kidney cell line, PMID 9374458; anti tag coimmunoprecipitation, kidney cell line, PMID 10383454; gst pull down, PMID 12659850; coimmunoprecipitation, PMID 10383454
- IRAK2 interacts with PSEN2 (physical association). anti tag coimmunoprecipitation, epithelial cell, embryonic kidney cell line, PMID 18996842
- IRAK2 interacts with TRAF6 (physical association). affinity chromatography technology, PMID 9374458; affinity chromatography technology, PMID 17878161; affinity chromatography technology, PMID 21903422; affinity chromatography technology, PMID 10383454; Split renilla luciferase complementation, epithelial cell, embryonic kidney cell line, PMID 24973222
- IRAK2 physically associates with IRAK2 (physical association). Split renilla luciferase complementation, epithelial cell, embryonic kidney cell line, PMID 24973222
- IRAK2 physically interacts with AKT1 (physical interaction). anti tag coimmunoprecipitation, kidney cell line, PMID 12906710
- IRAK2 physically interacts with IL1R1 (physical interaction). anti tag coimmunoprecipitation, kidney cell line, PMID 9374458; gst pull down, PMID 12659850; enzymatic study, PMID 18996842
- IRAK2 physically interacts with IL1RAP (physical interaction). gst pull down, PMID 12659850
- IRAK2 physically interacts with TIRAP (physical interaction). anti tag coimmunoprecipitation, kidney cell line, PMID 11544529
- IRAK2 physically interacts with TLR3 (physical interaction). anti tag coimmunoprecipitation, kidney cell line, PMID 17878161
- IRAK2 physically interacts with TMED7 (physical interaction). anti tag coimmunoprecipitation, kidney cell line, PMID 12721283
- IRAK2 physically interacts with TRAF6 (physical interaction). anti tag coimmunoprecipitation, kidney cell line, PMID 9374458; anti tag coimmunoprecipitation, kidney cell line, PMID 10383454; gst pull down, PMID 12659850; two hybrid, PMID 21988832; coimmunoprecipitation, PMID 10383454
- PSEN1 interacts with IRAK2 (physical association). anti tag coimmunoprecipitation, epithelial cell, embryonic kidney cell line, PMID 18996842; affinity chromatography technology, PMID 18996842
- Phosphorylation of IRAK2 by IRAK1 (phosphorylation; IRAK1 as enzyme, IRAK2 as enzyme target). in-gel kinase assay, PMID 10383454